Automatic matches of the figure's words to Homo sapiens gene names (unchecked): SLC25A51, MAL, SLC25A1, PC, CIT, GLS, ACLY, HP

Caption: A model of how FAHD1 activity may modulate U2OS metabolism. (A) In U2OS cells, the tricarboxylic acid cycle operates independently, relying on both glycolysis and glutaminolysis to sustain the tricarboxylic acid flux. The PEP-PYR-OAA node remains stable, ensuring a consistent supply of mtGDP for the synthesis of succinate (SUC). (B) Overexpression of hFAHD1.1 in U2OS cells enhances glycolysis, leading to a reduction in oxaloacetate levels. This reduction impairs the citrate synthase (CS) reaction, consequently diminishing tricarboxylic acid flux and lowering complex I activity and ROS levels. To compensate for oxaloacetate depletion, the PEP-PYR-OAA node is upregulated, generating mtGDP and SUC. With decreased tricarboxylic acid cycle flux, NAD+ cannot be produced via complex I, prompting cytosolic lactate production to regenerate NAD+. This is facilitated by increased glycolysis. (C) Surprisingly, overexpression of hFAHD1.1-T192S in U2OS cells does not enhance glycolysis but shifts metabolism towards glutaminolysis. Similarly to hFAHD1.1 overexpression, oxaloacetate levels are reduced, impairing CS reaction and lowering tricarboxylic acid flux and complex I activity. As oxaloacetate levels may be drastically reduced, the PEP-PYR-OAA node may not sufficiently compensate. Consequently, the tricarboxylic acid cycle may be maintained through glutaminolysis. NADP+ may be generated via reductive isocitrate dehydrogenase 2 (IDH2) activity, or NAD+ via the nicotinamide (NAM) salvage pathway. Oxaloacetate may also be replenished through a non-canonical tricarboxylic acid cycle, involving citrate export into the cytosol (via SLC25A1), reduction, and subsequent import of malate and NAD+ into mitochondria. Malate can then be converted to oxaloacetate, providing fuel for complex I. (D) Overexpression of hFAHD1.1-K123A in U2OS cells appears to bypass glycolysis, downregulating PC, FAHD1, and PEPCK-M. This likely indicates a catalytic knockdown of FAHD1 via overexpression of a loss-of-function variant. Although the underlying mechanisms require further elucidation, it seems that glycolysis and the PEP-PYR-OAA node may be completely shut down, with cells relying solely on glutaminolysis. Despite similarities to the wild-type setup (A), this metabolic rerouting is weaker. Consequently, these cells exhibit increased mitochondrial content to compensate but otherwise behave similarly to wild-type cells in most experiments, including nearly unchanged ROS levels. Regulation of fumarate (FUM) levels may occur through adjacent pathways to compensate for the lack of biosynthesis.
Paper: Mitochondrial enzyme FAHD1 reduces ROS in osteosarcoma. Anne Heberle, et al. Sci Rep. 2024;14:9231. PMC11035622, F8
Pathway figure: Mitochondrial enzyme FAHD1 reduces ROS in osteosarcoma
